Regulon: Fur regulon
Species: Thermotoga maritima MSB8
Database: RegPrecise 3
Biological process: Iron homeostasis
Effector: Iron ion, (Fe2+)
Regulator family: FUR
Regulator locus tag: TM1776
Regulog: Fur - Thermotogales
Regulator type: Transcription factor
Regulation mode: repressor
Size: 9 genes in 5 operons
Method: comparative genomics reconstruction; positions are relative to the first gene's start codon

Regulated operons:
Operon ftr
  Site: ATTGAGAATAATGATAAAC at -68 (score 4.9)
  ftr (TM0417): iron permease, FTR1 family
Operon feoA-feoB-TM0052-TM0053-TM0054
  Site: TTTGAGAATCATTCTCAAA at -35 (score 6.4)
  feoA (TM0050): ferrous iron transport protein A
  feoB (TM0051): ferrous iron transport protein B
  TM0052: hypothetical protein
  TM0053: alpha/beta hydrolase fold protein
  TM0054: hypothetical protein
Operon TM0180
  Site: TTTGAGAAACAATTTCAAA at -52 (score 5.4)
  TM0180: hypothetical protein
Operon tdxH
  Site: ATTGAGAATGGATATCAAA at -57 (score 5.6)
  tdxH (TM0807): peroxiredoxin
Operon bcp
  Site: ATTGAGAATTAGTTTCAAC at -38 (score 6)
  bcp (TM0386): bacterioferritin comigratory protein
